astin G, astin A, astin C, astin B and 3 more biosynthetic gene cluster from Cyanodermella asteris (MIBiG BGC0002251)

Organism: Cyanodermella asteris (NCBI taxon 1986089)
Biosynthetic class: NRPS, Type I
Locus: UYJD01000020.1, positions 258360-332156. Evidence linking the locus to the compound: Gene expression correlated with compound production
Annotation: completeness unknown, quality questionable, entry retired (Missing gene annotations).

Compounds
- astin G: SMILES CC[C@H]1C(=O)N[C@H](C(=O)N[C@H](CC(=O)N[C@H](C(=O)N2CCC[C@H]2C(=O)N1)CC)C3=CC=CC=C3)CO; database ids pubchem:11762842
- astin A: SMILES CC[C@H]1C(=O)N2C[C@H]([C@H]([C@H]2C(=O)N[C@H](C(=O)N[C@H](C(=O)N[C@H](CC(=O)N1)C3=CC=CC=C3)CO)[C@H](C)O)Cl)Cl; database ids pubchem:15233656
- astin C: SMILES CCC1C(=O)NC(C(=O)NC(CC(=O)NC(C(=O)N2CC(C(C2C(=O)N1)Cl)Cl)CC)C3=CC=CC=C3)CO; database ids pubchem:15236159
- astin B: SMILES CC[C@H]1C(=O)N2C[C@H]([C@H]([C@H]2C(=O)N[C@H](C(=O)N[C@H](C(=O)N[C@H](CC(=O)N1)C3=CC=CC=C3)CO)[C@H](C)O)Cl)Cl
- astin H: SMILES CC[C@H]1C(N[C@@H](CO)C(N[C@@H](C2=CC=CC=C2)CC(N[C@@H]([C@H](O)C)C(N3C=C(Cl)C[C@@]3([H])C(N1)=O)=O)=O)=O)=O
- astin D: SMILES CC[C@H]1C(N[C@@H](CO)C(N[C@@H](C2=CC=CC=C2)CC(N[C@@H](CC)C(N3C=C(Cl)C[C@@]3([H])C(N1)=O)=O)=O)=O)=O
- astin F: SMILES CC[C@H]1C(N[C@@H](CO)C(N[C@@H](C2=CC=CC=C2)CC(N[C@@H](CC)C(N3CC([H])[C@@H](Cl)[C@@]3([H])C(N1)=O)=O)=O)=O)=O

References: PMID 31811021, doi:10.1073/pnas.1910527116